DNA polymerase subunit gamma-2, mitochondrial (gene POLG2, UniProt Q9UHN1, HMDBP11716, locus 17q); also called DNA polymerase gamma accessory 55 kDa subunit, Mitochondrial DNA polymerase accessory subunit, MtPolB, PolG-beta, p55

Organism: Homo sapiens
Specific function: Mitochondrial polymerase processivity subunit. Stimulates the polymerase and exonuclease activities, and increases the processivity of the enzyme. Binds to ss-DNA.

Reactions
Deoxynucleoside triphosphate + DNA(n) = Pyrophosphate + DNA(n + 1) (experimental data)

Associated metabolites
Pyrophosphate

Gene Ontology
Biological process: glycyl-tRNA aminoacylation; DNA-dependent DNA replication; DNA repair
Cellular component: mitochondrial chromosome
Molecular function: single-stranded DNA binding; ATP binding; DNA-directed DNA polymerase activity; glycine-tRNA ligase activity